EC 2.7.11.12: cGMP-dependent protein kinase (BRENDA) (part 4 of 6)

Perkins, W.J.; Warner, D.O.; Jones, K.A. Prolonged treatment of porcine pulmonary artery with nitric oxide decreases cGMP sensitivity and cGMP-dependent protein kinase specific activity (2008), Am. J. Physiol. Lung Cell Mol. Physiol., 296, L121-L129.
Organisms: Sus scrofa
Substrates and products: ATP + RKISASEFDRPLR -> ADP + phosphorylated RKISASEFDRPLR
Cofactors: ATP; cGMP (dependent, maximal activity at 0.1 mM)
Inhibitors (-): (Z)-1-(N-(2-aminoethyl)-N-(2-ammonioethyl)amino)diazen-1-ium-1,2-diolate (24 h exposure to 1 mM (Z)-1-(N-(2-aminoethyl)-N-(2-ammonioethyl)amino)diazen-1-ium-1,2-diolate leads to both reduction in cGKI expression and specific activity)
Source tissue: pulmonary artery
Purification: Ni2+-Sepharose column chromatography
Names used: cGKI

Chen, G.D.; Peng, M.L.; Wang, P.Y.; Lee, S.D.; Chang, H.M.; Pan, S.F.; Chen, M.J.; Tung, K.C.; Lai, C.Y.; Lin, T.B. Calcium/calmodulin-dependent kinase II mediates NO-elicited PKG activation to participate in spinal reflex potentiation in anesthetized rats (2008), Am. J. Physiol. Regul. Integr. Comp. Physiol., 294, R487-R493.
Organisms: Rattus norvegicus
Cofactors: ATP; cGMP (dependent)
Activators (+): calcium/calmodulin-dependent kinase II (mediates NO-elicited PKG activation)
Names used: PKG

Chang, S.J.; Tsai, M.H.; Ko, Y.C.; Tsai, P.C.; Chen, C.J.; Lai, H.M. The cyclic GMP-dependent protein kinase II gene associates with gout disease identified by genome-wide analysis and case-control study (2008), Ann. Rheum. Dis., 68, 1213-1219.
Organisms: Homo sapiens
Application: medicine (GMP-dependent protein kinase II gene is significantly related to gout disease independent of hyperuricemia)
Names used: cGK II

Yuasa, K.; Yamagami, S.; Nagahama, M.; Tsuji, A. Trafficking of cGMP-dependent protein kinase II via interaction with Rab11 (2008), Biochem. Biophys. Res. Commun., 374, 522-526.
Organisms: Mus musculus
Cofactors: ATP; cGMP (dependent)
Localisation: plasma membrane (when coexpressed with Rab11b wild type and S20V, cGK-II is predominantly localized to the plasma membrane)
Variants: L58/72A (leucine zipper-deficient mutant); L72A (leucine zipper-deficient mutant)
Cloning: expressed in COS-7 and HEK-293T cells
Names used: cGK-II; cGMP-dependent protein kinase II

Dou, D.; Zheng, X.; Qin, X.; Qi, H.; Liu, L.; Raj, J.U.; Gao, Y. Role of cGMP-dependent protein kinase in development of tolerance to nitroglycerine in porcine coronary arteries (2008), Br. J. Pharmacol., 153, 497-507.
Organisms: Sus scrofa
Substrates and products: ATP + BPDEtide -> ADP + phosphorylated BPDEtide
Cofactors: ATP; cGMP (dependent)
Inhibitors (-): 2,2'-(hydroxynitrosohydrazono)-bis-ethanamine (24 h incubation with 2,2'-(hydroxynitrosohydrazono)-bis-ethanamine after incubation with cGMP is associated with decreased PKG activity); 8-bromo-cGMP; beta-phenyl-1,N2-etheno-8-bromoguanosine-3',5'-cyclic monophosphorothioate; superoxide and 8-bromo-cAMP have no effect on PKG activity; nitroglycerine (24 h incubation with nitroglycerine after incubation with cGMP is associated with decreased PKG activity, PKG mRNA and protein are downregulated by a 24 h incubation with nitroglycerine at 0.01 mM but not at 0.0001 mM)
Source tissue: coronary artery
Names used: PKG

Hernandez-Pacheco, A.; Araiza-Saldana, C.I.; Granados-Soto, V.; Mixcoatl-Zecuatl, T. Possible participation of the nitric oxide-cyclic GMP-protein kinase G-K+ channels pathway in the peripheral antinociception of melatonin (2008), Eur. J. Pharmacol., 596, 70-76.
Organisms: Rattus norvegicus
Cofactors: cGMP (dependent)
Inhibitors (-): (9S,10R,12R)-2,3,9,10,11,12-hexahydro-10-methoxy-2,9-dimethyl-1-oxo-9,12-epoxy-1H-diindolo [1,2,3-fg:',2',1'-kl]pyrrolo [3,4-i][1,6]benzodiazocine-10-carboxylic acid methyl ester (KT-5823, specific PKG inhibitor)
Names used: cylcic GMP protein kinase G; PKG

Boran, M.S.; Baltrons, M.A.; Garcia, A. The ANP-cGMP-protein kinase G pathway induces a phagocytic phenotype but decreases inflammatory gene expression in microglial cells (2008), Glia, 56, 394-411.
Organisms: Rattus norvegicus
Cofactors: cGMP (dependent)
Activators (+): atrial natriuretic peptide (0.00001-0.01 mM); dibutyryl-cGMP (0.001-0.1 mM)
Inhibitors (-): Rp-8-bromo-PET-cGMPS
Source tissue: brain; hippocampus; microglia
Names used: cGMP-protein kinase G; PKG

Garabagi, F.; Wade French, B.; Schaafsma, A.W.; Peter Pauls, K. Increased expression of a cGMP-dependent protein kinase in rotation-adapted western corn rootworm (Diabrotica virgifera virgifera L.) (2008), Insect Biochem. Mol. Biol., 38, 697-704.
Organisms: Diabrotica virgifera virgifera
Protein: For1 (Q06BQ9)
Cofactors: cGMP
Source tissue: head; thorax
Names used: FOR1; Foraging protein; PKG

Sharma, A.K.; Zhou, G.P.; Kupferman, J.; Surks, H.K.; Christensen, E.N.; Chou, J.J.; Mendelsohn, M.E.; Rigby, A.C. Probing the interaction between the coiled-coil leucine zipper of cGMP-dependent protein kinase Ialpha and the C-terminus of the myosin binding subunit of the myosin light chain phosphatase (2008), J. Biol. Chem., 283, 32860-32869.
Organisms: Homo sapiens
Substrates and products: ATP + myosin phosphatase -> ADP + phosphorylated RhoA
Cofactors: ATP; cGMP (dependent)
Cloning: expressed in Escherichia coli, with glutathione-S-transferase-fusion tag
Purification: Ni2+-NTA agarose column chromatography and Superdex 75 gel filtration
Names used: cGMP-dependent protein kinase Ialpha; PKG-Ialpha

Kawasaki, Y.; Kugimiya, F.; Chikuda, H.; Kamekura, S.; Ikeda, T.; Kawamura, N.; Saito, T.; Shinoda, Y.; Higashikawa, A.; Yano, F.; Ogasawara, T.; Ogata, N.; Hoshi, K.; Hofmann, F.; Woodgett, J.R.; Nakamura, K.; Chung, U.I.; Kawaguchi, H. Phosphorylation of GSK-3beta by cGMP-dependent protein kinase II promotes hypertrophic differentiation of murine chondrocytes (2008), J. Clin. Invest., 118, 2506-2515.
Organisms: Mus musculus
Protein: Prkg2 (Q61410)
Substrates and products: ATP + glycogen synthase kinase-3beta -> ADP + phosphorylated glycogen synthase kinase-3beta
Cofactors: ATP; cGMP (dependent)
Source tissue: chondrocyte
Application: medicine (cGKII deficiency leads to dwarfism in mice as consequence of an elongated growth plate and impaired chondrocyte hypertrophy)
Names used: cGK-II; cGMP-dependent protein kinase II

Schmidtko, A.; Gao, W.; Sausbier, M.; Rauhmeier, I.; Sausbier, U.; Niederberger, E.; Scholich, K.; Huber, A.; Neuhuber, W.; Allescher, H.D.; Hofmann, F.; Tegeder, I.; Ruth, P.; Geisslinger, G. Cysteine-rich protein 2, a novel downstream effector of cGMP/cGMP-dependent protein kinase I-mediated persistent inflammatory pain (2008), J. Neurosci., 28, 1320-1330.
Organisms: Mus musculus
Protein: Prkg1 (P0C605)
Natural substrates and products: the cGMP/cGMP-dependent protein kinase I signaling pathway plays an important role in spinal nociceptive processing and interacts with cysteine-rich protein 2
Cofactors: cGMP (dependent)
Source tissue: dorsal root ganglion; neuron; spinal cord
Names used: cGKI; cGMP-dependent protein kinase I

Schmidtko, A.; Gao, W.; Koenig, P.; Heine, S.; Motterlini, R.; Ruth, P.; Schlossmann, J.; Koesling, D.; Niederberger, E.; Tegeder, I.; Friebe, A.; Geisslinger, G. cGMP produced by NO-sensitive guanylyl cyclase essentially contributes to inflammatory and neuropathic pain by using targets different from cGMP-dependent protein kinase I (2008), J. Neurosci., 28, 8568-8576.
Organisms: Mus musculus
Protein: Prkg1 (P0C605)
Cofactors: cGMP (dependent)
Activators (+): cGKI can be activated by natriuretic peptide receptor-B dependent cGMP production
Names used: cGKI; cGMP-dependent protein kinase I

Takahashi, S.; Lin, H.; Geshi, N.; Mori, Y.; Kawarabayashi, Y.; Takami, N.; Mori, M.X.; Honda, A.; Inoue, R. Nitric oxide-cGMP-protein kinase G pathway negatively regulates vascular transient receptor potential channel TRPC6 (2008), J. Physiol., 586, 4209-4223.
Organisms: Homo sapiens, Rattus norvegicus
Substrates and products: ATP + transient receptor potential channel 6 -> ADP + phosphorylated transient receptor potential channel 6 (PKG phosphorylation is reduced in transient receptor potential channel 6 mutant T69A) [Homo sapiens, Rattus norvegicus]
Cofactors: ATP [Homo sapiens, Rattus norvegicus]; cGMP (dependent) [Homo sapiens, Rattus norvegicus]
Activators (+): 8-bromo-cGMP (0.1 mM) [Homo sapiens, Rattus norvegicus]; the activity of transient receptor potential channel 6 channels is markedly suppressed by PKG activation [Homo sapiens, Rattus norvegicus]; nitric oxide [Homo sapiens, Rattus norvegicus]
Inhibitors (-): DT3 [Homo sapiens, Rattus norvegicus]; KT-5823 [Homo sapiens, Rattus norvegicus]
Source tissue: A7r5 cell [Rattus norvegicus]; HEK-293 cell [Homo sapiens]
Names used: cGMP-protein kinase G [Homo sapiens, Rattus norvegicus]; PKG Ialpha [Homo sapiens, Rattus norvegicus]

Waldkirch, E.; Uckert, S.; Sigl, K.; Imkamp, F.; Langnaese, K.; Richter, K.; Jonas, U.; Sohn, M.; Stief, C.; Wolf, G.; Hedlund, P. Expression and distribution of cyclic GMP-dependent protein kinase-1 isoforms in human penile erectile tissue (2008), J. Sex Med., 5, 536-543.
Organisms: Homo sapiens
Protein: PRKG1 (Q13976)
Cofactors: cGMP (dependent)
Source tissue: cavernous artery; corpus cavernosum; corpus cavernosum penis; endothelium; HAC cell; hepatoma cell; smooth muscle cell
Molecular weight: 76000 Da (isozyme cGKI alpha, SDS-PAGE); 78000 Da (isozyme cGKI beta, SDS-PAGE)
Application: medicine (downregulation of cyclic GMP-dependent protein kinase-1 alpha is linked to erectile dysfunction and diabetis mellitus)
Names used: cGKI alpha (isozyme); cGKI beta (isozyme); cyclic GMP-dependent protein kinase-1

Chai, Y.; Lin, Y.F. Dual regulation of the ATP-sensitive potassium channel by activation of cGMP-dependent protein kinase (2008), Pflugers Arch., 456, 897-915.
Organisms: Homo sapiens
Substrates and products: ATP + Kemptide -> ADP + Kemptide phosphate
Cofactors: ATP; cGMP (dependent)
Activators (+): 8-bromo-cGMP
Inhibitors (-): KT5823
IC50: 0.00023 mM for KT5823
Source tissue: HEK-293 cell; SH-SY5Y cell
Application: medicine (PKG exerts dual functional regulation of neuronal ATP-sensitive potassium channels in a sulfonylurea receptor subunit-dependent manner, which may provide new means of therapeutic intervention for manipulating neuronal excitability and/or survival)
Names used: PKG

McRobert, L.; Taylor, C.J.; Deng, W.; Fivelman, Q.L.; Cummings, R.M.; Polley, S.D.; Billker, O.; Baker, D.A. Gametogenesis in malaria parasites is mediated by the cGMP-dependent protein kinase (2008), PLoS Biol., 6, e139.
Organisms: Plasmodium falciparum
Natural substrates and products: ATP + Kemptide -> ADP + Kemptide phosphate; PKG is essential for xanthurenic acid- and zaprinast-induced gametogenesis in Plasmodium falciparum
Cofactors: ATP; cGMP (dependent)
Inhibitors (-): 4-[2-(fluorophenyl)-5-(1-methylpiperidine-4-yl)-1H pyrrol-3-yl] pyridine (highly specific ATP-competitive inhibitor of PKG); 4-[7-[(dimethylamino)methyl]-2-(4-fluorophenyl)imidazo[1,2-a]pyridine-3-yl]pyrimidin-2-amine
IC50: 0.00000155 mM for 4-[2-(fluorophenyl)-5-(1-methylpiperidine-4-yl)-1H pyrrol-3-yl] pyridine (mutant enzyme T618M, in 50 mM HEPES, at pH 7.4, at 30°C); 0.00000579 mM for 4-[2-(fluorophenyl)-5-(1-methylpiperidine-4-yl)-1H pyrrol-3-yl] pyridine (wild type enzyme, in 50 mM HEPES, at pH 7.4, at 30°C); 0.0178 mM for 4-[2-(fluorophenyl)-5-(1-methylpiperidine-4-yl)-1H pyrrol-3-yl] pyridine (mutant enzyme T618Q, in 50 mM HEPES, at pH 7.4, at 30°C)
Source tissue: gametocyte; schizont
Variants: T618M (the amino acid substitution does not confer insensitivity to 4-[2-(fluorophenyl)-5-(1-methylpiperidine-4-yl)-1H pyrrol-3-yl] pyridine); T618Q (mutant is over 3000fold less sensitive to 4-[2-(fluorophenyl)-5-(1-methylpiperidine-4-yl)-1H pyrrol-3-yl] pyridine and shows 10-20fold lower sensitivity to 4-[7-[(dimethylamino)methyl]-2-(4-fluorophenyl)imidazo[1,2-a]pyridine-3-yl]pyrimidin-2-amine than the wild type enzyme)
Cloning: expressed in Escherichia coli
Names used: PKG

Wang, S.; Li, Y. Expression of constitutively active cGMP-dependent protein kinase inhibits glucose-induced vascular smooth muscle cell proliferation (2009), Am. J. Physiol. Heart Circ. Physiol., 297, H2075-H2083.
Organisms: Bos taurus, Homo sapiens, Mus musculus, Rattus norvegicus
Natural substrates and products: ATP + a protein -> ADP + a phosphoprotein [Mus musculus, Homo sapiens, Rattus norvegicus, Bos taurus]
Substrates and products: ATP + RKISASEFDRPL -> ADP + phosphorylated RKISASEFDRPL (BPDEtide, substrate in activity assay) [Bos taurus]
Activators (+): cGMP [Mus musculus, Homo sapiens, Rattus norvegicus, Bos taurus]
Expression: down-regulated (cGMP-dependent protein kinase is downregulated in vessels from diabetic animals or in vascular smooth muscle cells exposed to high-glucose conditions) [Mus musculus, Homo sapiens, Rattus norvegicus]; up-regulated (cGMP-dependent protein kinase activity is restored in vascular smooth muscle cells by transfection of primary human aortic smooth muscle cells with an expression vector coding for the catalytic domain of bovine PKG) [Homo sapiens]; up-regulated (cGMP-dependent protein kinase activity is restored in vascular smooth muscle cells by transfection of primary mouse aortic smooth muscle cells with an expression vector coding for the catalytic domain of bovine PKG) [Mus musculus]; up-regulated (cGMP-dependent protein kinase activity is restored in vascular smooth muscle cells by transfection of primary rat aortic smooth muscle cells with an expression vector coding for the catalytic domain of bovine PKG) [Rattus norvegicus]
Source tissue: abdominal aorta [Mus musculus, Rattus norvegicus]; aortic smooth muscle cell [Homo sapiens]; thoracic aorta [Mus musculus, Rattus norvegicus]; vascular smooth muscle cell (VCSM) [Mus musculus, Rattus norvegicus]
Molecular weight: 40000 Da (catalytic domain of PKG Ialpha, PKG-CD, His-tagged, determined by SDS-PAGE and Western blot analysis) [Bos taurus]; 77000 Da (endogenous PKG-I, determined by SDS-PAGE and Western blot analysis) [Mus musculus, Homo sapiens, Rattus norvegicus]
Temperature optimum: 30 °C (activity assay) [Bos taurus]
Cloning: the cDNA of bovine catalytic domain of PKG Ialpha, PKG-CD, is inserted in expression vector of pcDNA4/TO/myc-His C/CD [Bos taurus]
Names used: cGMP-dependent protein kinase [Mus musculus, Homo sapiens, Rattus norvegicus, Bos taurus]; PKG [Mus musculus, Homo sapiens, Rattus norvegicus, Bos taurus]

Nickl, C.K.; Raidas, S.K.; Zhao, H.; Sausbier, M.; Ruth, P.; Tegge, W.; Brayden, J.E.; Dostmann, W.R. (D)-Amino acid analogues of DT-2 as highly selective and superior inhibitors of cGMP-dependent protein kinase Ialpha (2010), Biochim. Biophys. Acta, 1804, 524-532.
Organisms: Homo sapiens, Rattus norvegicus, Mus musculus
Protein: male C57BL6 mouse [Mus musculus]
Natural substrates and products: ATP + a protein -> ADP + a phosphoprotein [Mus musculus, Homo sapiens, Rattus norvegicus]
Substrates and products: ATP + TQAKRKKSLAMA -> ADP + phosphorylated TQAKRKKSLAMA (substrate in activity assay) [Homo sapiens]
Activators (+): cGMP [Mus musculus, Homo sapiens, Rattus norvegicus]
Inhibitors (-): all-D-YGRKKRRQRRRPPLRKKKKKH [Homo sapiens, Mus musculus, Rattus norvegicus]; retro-inverso-all-D-YGRKKRRQRRRPPLRKKKKKH [Homo sapiens, Mus musculus, Rattus norvegicus]; YGRKKRRQRRRPPLRKKKKKH [Homo sapiens, Mus musculus, Rattus norvegicus]
Ki: 0.0000005 mM for all-D-YGRKKRRQRRRPPLRKKKKKH (Cheng-Prusoff inhibition constant derived from IC50 value) [Homo sapiens]; 0.0000008 mM for all-D-YGRKKRRQRRRPPLRKKKKKH (Dixon plot analysis) [Homo sapiens]; 0.0000028 mM for retro-inverso-all-D-YGRKKRRQRRRPPLRKKKKKH (Cheng-Prusoff inhibition constant derived from IC50 value) [Homo sapiens]; 0.0000055 mM for retro-inverso-all-D-YGRKKRRQRRRPPLRKKKKKH (Dixon plot analysis) [Homo sapiens]; 0.0000125 mM for YGRKKRRQRRRPPLRKKKKKH (Dixon plot analysis) [Homo sapiens]; 0.0000139 mM for YGRKKRRQRRRPPLRKKKKKH (Cheng-Prusoff inhibition constant derived from IC50 value) [Homo sapiens]
IC50: 0.000012 mM for all-D-YGRKKRRQRRRPPLRKKKKKH [Homo sapiens]; 0.000054 mM for retro-inverso-all-D-YGRKKRRQRRRPPLRKKKKKH [Homo sapiens]; 0.000332 mM for YGRKKRRQRRRPPLRKKKKKH [Homo sapiens]
Function: physiological function (cGMP-dependent protein kinase type I is an essential regulator of cellular function in blood vessels throughout the body) [Mus musculus, Homo sapiens, Rattus norvegicus]
Source tissue: artery [Mus musculus, Rattus norvegicus]
Cloning: recombinant PKG Ialpha is expressed using SF9 insect cells [Homo sapiens]
Application: medicine (all-D-YGRKKRRQRRRPPLRKKKKKH may help our understanding of how blood vessels constrict and dilate and may also aid the development of new strategies and therapeutic agents targeted to the prevention and treatment of vascular disorders) [Mus musculus, Homo sapiens, Rattus norvegicus]
Names used: cGMP-dependent protein kinase Ialpha [Mus musculus, Homo sapiens, Rattus norvegicus]; cGMP-dependent protein kinase type I [Mus musculus, Homo sapiens, Rattus norvegicus]; PKG I [Mus musculus, Homo sapiens, Rattus norvegicus]

Goncalves, R.L.; Lugnier, C.; Keravis, T.; Lopes, M.J.; Fantini, F.A.; Schmitt, M.; Cortes, S.F.; Lemos, V.S. The flavonoid dioclein is a selective inhibitor of cyclic nucleotide phosphodiesterase type 1 (PDE1) and a cGMP-dependent protein kinase (PKG) vasorelaxant in human vascular tissue (2009), Eur. J. Pharmacol., 620, 78-83.
Organisms: Homo sapiens
Natural substrates and products: ATP + a protein -> ADP + a phosphoprotein
Activators (+): cGMP
Inhibitors (-): Rp-8-pCPT-cGMPS
Function: physiological function (cGMP-dependent protein kinase is involved in the vasodilation of human saphenous veins)
Source tissue: saphenous vein; vascular tissue
Names used: cGMP-dependent protein kinase; PKG

Pinkse, M.W.; Rijkers, D.T.; Dostmann, W.R.; Heck, A.J. Mode of action of cGMP-dependent protein kinase-specific inhibitors probed by photoaffinity cross-linking mass spectrometry (2009), J. Biol. Chem., 284, 16354-16368.
Organisms: Bos taurus
Natural substrates and products: ATP + a protein -> ADP + a phosphoprotein
Substrates and products: peptide substrates with a primary amino acid sequence motif RRX(S/T)X are in general recognized by PKG
Activators (+): cGMP
Inhibitors (-): LRKKKKKH; TQAKRKKALAMA-NH2; TTYDFIASGRTGRRNAIHD-NH2; YGRKKRRQRRRPP; YGRKKRRQRRRPPLRKKKKKH
Ki: 0.0000125 mM for YGRKKRRQRRRPPLRKKKKKH; 0.00082 mM for LRKKKKKH; 0.0011 mM for YGRKKRRQRRRPP; 0.0075 mM for TQAKRKKALAMA-NH2; 0.15 mM for TTYDFIASGRTGRRNAIHD-NH2
Localisation: cytosol
Source tissue: cerebellum; lung; smooth muscle
Variants: PKG DELTA77 (N-terminal deletion mutant, which lacks the dimerization domain)
Subunits: homodimer (2 * 76000)
Molecular weight: 76000 Da (monomer)
Cloning: bovine PKG type Ialpha is expressed in SF9 insect cells
Names used: cGMP-dependent protein kinase; PKG; PKG type Ialpha

Valtcheva, N.; Nestorov, P.; Beck, A.; Russwurm, M.; Hillenbrand, M.; Weinmeister, P.; Feil, R. The commonly used cGMP-dependent protein kinase type I (cGKI) inhibitor Rp-8-Br-PET-cGMPS can activate cGKI in vitro and in intact cells (2009), J. Biol. Chem., 284, 556-562.
Organisms: Bos taurus, Mus musculus
Natural substrates and products: ATP + a protein -> ADP + a phosphoprotein [Mus musculus, Bos taurus]
Substrates and products: ATP + GRTGRRNSI-amide -> ADP + phosphorylated GRTGRRNSI-amide (assay substrate) [Bos taurus]
Activators (+): cGMP [Mus musculus, Bos taurus]
Inhibitors (-): KT5823 [Bos taurus, Mus musculus]; Rp-8-Br-PET-cGMPS (beta-phenyl-1,N2-etheno-8-bromoguanosine-3',5'-cyclic monophosphorothioate) [Bos taurus, Mus musculus]
Ki: 0.00003 mM for Rp-8-Br-PET-cGMPS (cGKI alpha) [Bos taurus]; 0.00005 mM for Rp-8-Br-PET-cGMPS (cGKI beta) [Bos taurus]
Source tissue: aorta [Mus musculus]; vascular smooth muscle cell (VSMC) [Mus musculus]
Temperature optimum: 30 °C (activity assay) [Bos taurus]
Cloning: cGKIalpha and cGKIbeta are cloned for expression in Sf9 insect cells [Bos taurus]
Purification: by affinity chromatography [Bos taurus]
Application: data obtained with Rp-8-Br-PET-cGMPS as cGKI inhibitor should be interpreted with caution and not be used as sole evidence to dissect the role of cGKI in signaling processes [Mus musculus, Bos taurus]
Names used: cGKI (isoforms alpha and beta) [Mus musculus, Bos taurus]; cGMP-dependent protein kinase type I [Mus musculus, Bos taurus]

Leutner, S.; Beckmann, S.; Grevelding, C.G. Characterization of the cGMP-dependent protein kinase SmcGK1 of Schistosoma mansoni (2011), An. Acad. Bras. Cienc., 83, 637-648.
Organisms: Schistosoma mansoni
Protein: cGK1 (E7BBH9) (Liberian isolate)
Inhibitors (-): Rp-8-pCPT-cGMPS (a cGMP analogue)
Function: evolution (cGMP-dependent protein kinases belong to the group of serine/threonine kinases. The complete amino acid sequence of SmcGK1 indicates a greater similarity to type II cGKsof other organisms, but the sequence of SmcGK1 lacks a myristoylation motive typically found in mammalian membrane-bound cGKII, the homology to mammalian cGKII is mainly due to a high similarity of the kinase domains. SmcGK1 seems to occupy an intermediate position with respect to cGK classifications); malfunction (enzyme inhibition leads to a multifaceted phenotype including slow motion, oocyte congestion, and reduced egg production); physiological function (possible role of SmcGK1 during sexual development of schistosomes)
Source tissue: gonad (of male and female worms, SmcGK1 shows a gonad-preferential expression profile in both genders); in situ hybridizations and immunoaffinity histochemic detection, overview; vitellarium
Cloning: SmcGK1, DNA and amino acid sequence determination and analysis, phylogenetic analysis and sequence comparisons, SmcGK1 is gender-independently transcribed in adult schistosomes, expression of the gene is controlled at the post-transcriptional level
Names used: cGKI; cyclic guanosine-3', 5'-monophosphate-dependent protein kinase

Isshiki, K.; Matsuda, S.; Tsuji, A.; Yuasa, K. cGMP-dependent protein kinase I promotes cell apoptosis through hyperactivation of death-associated protein kinase 2 (2012), Biochem. Biophys. Res. Commun., 422, 280-284.
Organisms: Homo sapiens
Natural substrates and products: ATP + DAPK2 protein -> ADP + DAPK2 phosphoprotein (i.e death-associated protein kinase 2, phosphorylation at Ser299, Ser367 and Ser368 type I cGMP-dependent protein kinase)
Substrates and products: ATP + DAPK2 protein -> ADP + DAPK2 phosphoprotein (i.e death-associated protein kinase 2, phosphorylation at Ser299, Ser367 and Ser368 type I cGMP-dependent protein kinase, recombinant wild-type and mutant FLAG-tagged DAPK2 expressed in COS-7 cells, substrate detection from microarray substrate screening, overview)
Cofactors: ATP
Metals and ions: Mg2+ (required)
Function: metabolism (importance of the cGK-I/DAPK2 signaling pathway in regulating apoptosis, overview); consensus motif for cGK is RR/KXS/T; physiological function (cGMP-dependent protein kinase-I (cGK-I) induces apoptosis in various cancer cell lines, and death-associated protein kinase 2, DAPK2, is one of the targets of cGK-I in apoptosis induction. Phosphorylation of DAPK2 at Ser299 by cGKI enhances DAPK2 kinase activity, but overexpression of a phospho-mimic DAPK2 mutant, DAPK2 S299D, as well as mutant S299D/S318E, strongly induce apoptosis in human breast cancer MCF-7 cells compared with wild-type DAPK2, while a S367D/S368D mutant does not)
Source tissue: breast cancer cell; MCF-7 cell
pH optimum: 7.5 (assay at)
Temperature optimum: 30 °C (assay at)
Names used: cGK-I; cGMP-dependent protein kinase I; cGMP-dependent protein kinase-I

Incontro, S.; Ciruela, F.; Ziff, E.; Hofmann, F.; Sanchez-Prieto, J.; Torres, M. The type II cGMP dependent protein kinase regulates GluA1 levels at the plasma membrane of developing cerebellar granule cells (2013), Biochim. Biophys. Acta, 1833, 1820-1831.
Organisms: Rattus norvegicus, Rattus norvegicus Wistar
Natural substrates and products: ATP + GluA1 protein -> ADP + GluA1 phosphoprotein (phosphorylation at Ser845 by type II cGMP-dependent protein kinase) [Rattus norvegicus, Rattus norvegicus Wistar]
Cofactors: ATP [Rattus norvegicus]
Metals and ions: Mg2+ (required) [Rattus norvegicus]
Activators (+): 8-bromo-cGMP (activation of cGKII by 8-bromo-cGMP enhances the surface expression of GluA1, whereas its inhibition or suppression effectively diminishes the expression of this protein at the cell surface) [Rattus norvegicus]; cGMP (cGMP-dependent activation of GKII depends on NO produced by nitric oxide synthase upon NMDA receptor activation) [Rattus norvegicus]
Function: physiological function (cGMP production activates cGKII and induces the phosphorylation of GluA1, promoting its accumulation in the plasma membrane. Phosphorylation of GluA1 at Ser845 by type II cGMP-dependent protein kinase augments the surface expression of alpha-amino-3-hydroxy-5-methyl-4-isoxazolepropionic acid receptors at both synaptic and extrasynaptic sites. Activation of cGKII by 8-Br-cGMP enhances the surface expression of GluA1, whereas its inhibition or suppression effectively diminishes the expression of this protein at the cell surface, overview) [Rattus norvegicus]
Expression: down-regulated (cGKII silencing by siRNA, with target sequence CUUUCAAGGACAAUAAAUA) [Rattus norvegicus]
Localisation: plasma membrane [Rattus norvegicus]; synapse [Rattus norvegicus]
Source tissue: brain [Rattus norvegicus]; cerebellum [Rattus norvegicus]; granule cell [Rattus norvegicus]; neuronal cell (primary) [Rattus norvegicus]
Names used: cGKII [Rattus norvegicus]; type II cGMP dependent protein kinase [Rattus norvegicus]

Sellak, H.; Choi, C.S.; Dey, N.B.; Lincoln, T.M. Transcriptional and post-transcriptional regulation of cGMP-dependent protein kinase (PKG-I): pathophysiological significance (2013), Cardiovasc. Res., 97, 200-207.
Organisms: Bos taurus, Homo sapiens, Mus musculus, Oryctolagus cuniculus, Rattus norvegicus, Sus scrofa, Ovis aries
Protein: isozymes PKG-Ialpha and PKG-Ibeta [Bos taurus, Homo sapiens, Mus musculus, Oryctolagus cuniculus, Rattus norvegicus, Sus scrofa]; PKG-Ialpha and PKG-Ibeta [Ovis aries]
Natural substrates and products: PKG phosphorylates several substrates and interacts, by engaging its N-terminal, with numerous proteins [Mus musculus, Homo sapiens, Rattus norvegicus, Sus scrofa, Bos taurus, Oryctolagus cuniculus, Ovis aries]
Cofactors: ATP [Mus musculus, Homo sapiens, Rattus norvegicus, Sus scrofa, Bos taurus, Oryctolagus cuniculus, Ovis aries]
Activators (+): cGMP (PKG-I is activated by the NO/sGC/cGMP system) [Mus musculus, Homo sapiens, Rattus norvegicus, Sus scrofa, Bos taurus, Oryctolagus cuniculus, Ovis aries]
Function: malfunction (accumulation of poly-ubiquitinated PKG-I induced by hypoxia is not affected by the endogenous activation of PKG-I by a cGMP analogue, or by the endogenous inhibition of PKG-I activity via a cell-permeable inhibitor) [Homo sapiens]; metabolism (molecular mechanisms governing the transcriptional and posttranscriptional regulation of PKG-I expression in vascular smooth muscle cells, overview) [Mus musculus, Homo sapiens, Rattus norvegicus, Sus scrofa, Bos taurus, Oryctolagus cuniculus, Ovis aries]; the PKG-Ialpha isoform is more sensitive to ubiquitination compared with the PKG-Ibeta isoform [Mus musculus, Homo sapiens, Rattus norvegicus, Sus scrofa, Bos taurus, Oryctolagus cuniculus, Ovis aries]; physiological function (PKG-I is a serine/threonine-specific protein kinase that is activated by the NO/sGC/cGMP system. PKG-I is involved in many cell functions, such as relaxation, platelet aggregation, remodelling, hypertrophy, apoptosis, differentiation, neuronal plasticity, and erectile dysfunction) [Mus musculus, Rattus norvegicus, Sus scrofa, Bos taurus, Oryctolagus cuniculus, Ovis aries]; physiological function (PKG-I is a serine/threonine-specific protein kinase that is activated by the NO/sGC/cGMP system. PKG-I is involved in many cell functions, such as relaxation, platelet aggregation, remodelling, hypertrophy, apoptosis, differentiation, neuronal plasticity, and erectile dysfunction. PKG-I expression is controlled by RhoA and Rac1 activities. RhoA and Rac1 have opposing effects on PKG-I expression, with RhoA suppressing and Rac1 activating its promoter. RhoA regulation of the PKG-Ialpha promoter is mediated, at least in part, through binding of KLF4 to Sp1 consensus sites in the proximal promoter, which is located within the two Sp1 sites) [Homo sapiens]
Expression: down-regulated (down-regulation of PKG-Ialpha protein occurs after chronic activation in murine aortic smooth muscle cells by the cGMP analogue in normoxic conditions) [Mus musculus]; down-regulated (PKG-I expression is suppressed by mitogenes, e.g. platelet-derived growth factor-BB, angiotenssin II, TGF-beta and TNF-alpha. RhoA and Rac1 have opposing effects on PKG-I expression, with RhoA suppressing and Rac1 activating its promoter. RhoA regulation of the PKG-Iapha promoter is mediated, at least in part, through binding of KLF4 to Sp1 consensus sites in the proximal promoter, which is located within the two Sp1 sites, overview) [Homo sapiens]; up-regulated (overexpression of USF1/2 increased PKG-I promoter activity RhoA and Rac1 have opposing effects on PKG-I expression, with RhoA suppressing and Rac1 activating its promoter) [Homo sapiens]
Source tissue: aorta [Homo sapiens, Bos taurus, Ovis aries]; aorta (aortic homogenate, neointima) [Mus musculus, Rattus norvegicus]; blood platelet (platelets express very high levels of PKG-Ibeta isoform, not PKG-Ialpha) [Homo sapiens]; cardiomyocyte [Rattus norvegicus]; cardiomyocyte (PKG-Ialpha) [Homo sapiens]; carotid artery [Mus musculus, Rattus norvegicus, Oryctolagus cuniculus]; coronary artery [Sus scrofa]; Corpus cavernosum smooth muscle [Rattus norvegicus]; endothelial cell (PKG-Ibeta) [Homo sapiens]; fetus [Ovis aries]; kidney [Ovis aries]; lung [Sus scrofa]; PKG-I expression is reduced or even lost in many primary cultured and passaged cells, e.g. vascular smooth muscle cells and endothelial cells [Homo sapiens, Rattus norvegicus]; pulmonary artery [Sus scrofa, Ovis aries]; pulmonary vein (of fetus) [Ovis aries]; urinary bladder [Oryctolagus cuniculus]; vascular smooth muscle cell (both PKG-Ialpha and PKG-Ibeta) [Mus musculus, Homo sapiens, Sus scrofa, Bos taurus]; vascular smooth muscle cell (from normal/hypertensive fetal lambs) [Ovis aries]; vascular smooth muscle cell (from old and young rat aorta) [Rattus norvegicus]; vascular smooth muscle cell (neointimal) [Oryctolagus cuniculus]
Post-translational modification: the PKG-Ialpha isoform is more sensitive to ubiquitination compared with the PKG-Ibeta isoform [Mus musculus, Homo sapiens, Rattus norvegicus, Sus scrofa, Bos taurus, Oryctolagus cuniculus, Ovis aries]; phosphoprotein (PKG-I isoforms undergo autophosphorylation, in response to sustained activation/autophosphorylation, PKG-I might becomes ubiquitinated and degraded) [Mus musculus, Homo sapiens, Rattus norvegicus, Sus scrofa, Bos taurus, Oryctolagus cuniculus, Ovis aries]
Cloning: human PKG-Ialpha and PKG-Ibeta are generated by alternative splicing of a single gene, dissection of the human PKG-I proximal core promoter reveal the presence of regulatory regions involved in basal PKG-I transcription. Regulatory domain I corresponds to high-affinity Sp1 transcription factor recognition sites and binds Sp1 and Sp3, but not Sp2, the regulatory domain II binds USF1/2 and other transcription factors [Homo sapiens]
Names used: PKG-I [Mus musculus, Homo sapiens, Rattus norvegicus, Sus scrofa, Bos taurus, Oryctolagus cuniculus, Ovis aries]

Castro, L.R.; Schittl, J.; Fischmeister, R. Feedback control through cGMP-dependent protein kinase contributes to differential regulation and compartmentation of cGMP in rat cardiac myocytes (2010), Circ. Res., 107, 1232-1240.
Organisms: Rattus norvegicus
Cofactors: ATP
Activators (+): cGMP
Inhibitors (-): DT-2 peptide; KT5823 (effect of KT5823 is abolished in the presence of the nonselective cyclic nucleotide PDE inhibitor 3-isobutyl-1-methylxantine or the selective cGMP-PDE5 inhibitor sildenafil)
Function: malfunction (PKG inhibition also potentiates the effect of SNAP on global cGMP levels and fully blocks the increase in cGMP-PDE5 activity); metabolism (cGMP-dependent protein kinase exerts a feedback control on cGMP concentration contributing to its intracellular compartmentation); physiological function (cGMP-dependent protein kinase exerts a feedback control on cGMP concentration contributing to its intracellular compartmentation, negative feedback of PKG on sGC-cGMP signaling attributable to PDE5 activation, kinetics and overview. PKG inhibition decreases and PKG activation increases cGMP-gated current. PKG activation in adult cardiomyocytes limits the accumulation of cGMP induced by NO donors via PDE5 stimulation but increases that induced by natriuretic peptides)
Source tissue: myocyte (adult rat ventricular, and caridac)
Names used: PKG